Reaction: nitrite + 2,3-dihydroxybenzaldehyde = 2,3-dihydroxybenzoate + nitric oxide
Not balanced or not checked.
Compounds:
- nitrite (MNXM107; chebi:16301), NO2, charge -1, SMILES O=N[O-]
- 2,3-dihydroxybenzaldehyde (MNXM34441; chebi:50197), C7H6O3, charge 0, SMILES O=CC1=C(O)C(O)=CC=C1
- 2,3-dihydroxybenzoate (MNXM455; chebi:36654), C7H5O4, charge -1, SMILES O=C([O-])C1=C(O)C(O)=CC=C1
- nitric oxide (named as in the source reaction)

The same reaction in each source database:
- SABIO-RK: Nitrite + 2,3-Dihydroxybenzaldehyde = 2,3-Dihydroxybenzoate + Nitric oxide

Names: xanthine oxidase
EC numbers: 1.17.3.2 (xanthine oxidase)
Source identifiers: SABIO-RK 10989
MetaNetX MNXR130204
